GOLGB1 (Homo sapiens): relations recorded in Comparative Toxicogenomics Database
Gene-to-gene relations here were derived automatically, often by joining two papers through a shared chemical. They need not mean that one gene acts on the other.

GOLGB1 has its state changed by AQP7 [PMID 11972053, 32406909]; AQP9 [PMID 11972053, 19341753, 32406909]; AS3MT [PMID 28537708, 32406909]; CTSL [PMID 23968587, 32406909]; GSTO1 [PMID 16930657, 32406909]; PNP [PMID 12928150, 19248796, 32406909]; SLCO1B1 [PMID 16479312, 32406909].
GOLGB1 is affected by 1-chloro-2,4-dinitrobenzene; 17beta-hydroxy-5alpha-androstan-3-one [PMID 29581250]; 4,4'-sulfonyldiphenol [PMID 31945527]; Bisphenol B [PMID 34186270]; CGP 52608 [PMID 28238834]; Cuprizon [PMID 34122009]; Delta(9)-tetrahydrocannabinol [PMID 18454173]; FR900359 [PMID 37730182]; Resveratrol [PMID 23557933]; aflatoxin B1 [PMID 27153756]; arsenite(3-) [PMID 32406909]; benzatropine [PMID 34122009]; bisphenol A [PMID 25181051, 29275510, 34186270]; butanal [PMID 26079696]; caffeine [PMID 35688186]; clorgyline [PMID 19691856]; clozapine [PMID 34122009]; cobalt dichloride [PMID 19376846]; cyclosporin A [PMID 20106945, 27989131]; diethylstilbestrol [PMID 36621641]; diuron [PMID 35967413]; doxorubicin [PMID 29803840]; ethyl methanesulfonate [PMID 23649840]; formaldehyde [PMID 23649840]; gold molecular entity [PMID 34973136].
GOLGB1 is affected by hydralazine [PMID 17183730]; ivermectin [PMID 32959892]; methyl methanesulfonate [PMID 23649840]; paracetamol [PMID 26690555]; pentanal [PMID 26079696]; perfluorooctane-1-sulfonic acid [PMID 27153767]; ribonucleotide; silicon dioxide [PMID 25895662]; sodium arsenite [PMID 28595984, 34032870]; sunitinib [PMID 31533062]; urethane [PMID 28818685]; valproic acid [PMID 17183730].
GOLGB1 is in a complex with G3BP1; RORA.